GMFB (Homo sapiens): relations recorded in PhosphoSitePlus

GMFB has its phosphorylation controlled by CSNK2A1 [PMID 9030586]; PRKACA [PMID 9030586, 32123210]; PRKCA [PMID 9030586]; RPS6KA1 [PMID 9030586].